EC 1.14.99.1: prostaglandin-endoperoxide synthase (BRENDA) (part 1 of 4)
Synonyms: (PG)H synthase, COX, COX-1, COX-2, COX1, Cox2, cyclooxygenase, cyclooxygenase 2, cyclooxygenase-1, cyclooxygenase-1b, cyclooxygenase-2, fatty acid cyclooxygenase, hPGHS-1, hPGHS-2, oPGHS-1, PG G/H synthase 2, PG H synthase, PG synthetase, PG-endoperoxide synthase 2, PG-endoperoxide synthetase, PGH-synthase, PGHS, PGHS isoform-1, PGHS-1, PGHS-2, PHS, PHS-1, PHS-2, prostagladin-H synthase, prostaglandin endoperoxide H synthase, prostaglandin endoperoxide H synthase 1, prostaglandin endoperoxide H synthase 2, prostaglandin endoperoxide H synthase-1, prostaglandin endoperoxide H2 synthase-2, prostaglandin endoperoxide synthase, prostaglandin endoperoxide synthase 2, prostaglandin endoperoxide synthase-1, prostaglandin endoperoxide synthase-2, prostaglandin endoperoxide synthetase, prostaglandin G/H synthase, prostaglandin G/H synthase-2, prostaglandin H synthase, prostaglandin H synthase-1, prostaglandin H synthase-2, prostaglandin H2 synthase, prostaglandin H2 synthase-1, prostaglandin synthase, prostaglandin synthase-2, prostaglandin synthetase, prostaglandin-endoperoxide synthase, prostaglandin-endoperoxide synthase 1, prostaglandin-endoperoxide synthase 2, prostaglandin-H-synthase, prostaglandin-H-synthase 1, prostaglandin-H-synthase 2, PTGS 2, PTGS-1, PTGS-2, PTGS1, PTGS2, putative cyclooxygenase-3, synthase, prostaglandin, tPGHS-1, tPGHS-2
BRENDA pathways: arachidonic acid metabolism
MetaCyc pathways: C20 prostanoid biosynthesis; arachidonate metabolites biosynthesis; di-homo-gamma-linolenate metabolites biosynthesis; icosapentaenoate metabolites biosynthesis
KEGG pathways: Arachidonic acid metabolism

DeWitt, D.L.; Smith, W.L. Primary structure of prostaglandin G/H synthase from sheep vesicular gland determined from the complementary DNA sequence [published erratum appears in Proc Natl Acad Sci U S A 1988 Jul;85(14):5056] (1988), Proc. Natl. Acad. Sci. USA, 85, 1412-1416.
Organisms: Ovis aries
Natural substrates and products: enzyme has a central position in prostanoic metabolism: first step in formation of prostaglandins and thromboxanes, the conversion of arachidonic acid to prostaglandin endoperoxides G and H
Source tissue: seminal vesicle
Post-translational modification: glycoprotein
Molecular weight: 65620 Da (amino acid sequence deduced from nucleotide sequence of cDNA, MW of unglycosylated enzyme)

Saeed, S.A.; Butt, N.M.; McDonald-Gibson, W.J. The effect of ellagic acid and tannic acid on prostaglandin synthase activity in bovine seminal-vesicle homogenates (1981), Biochem. Soc. Trans., 8, 443.
Organisms: Bos taurus
Activators (+): ellagic acid (at high concentration and in presence of cofactors inhibition, at low concentrations stimulation); Tannic acid (at high concentration and in presence of cofactors inhibition, at low concentrations stimulation)
Inhibitors (-): ellagic acid (at high concentration and in presence of cofactors inhibition, at low concentrations stimulation); Tannic acid (at high concentration and in presence of cofactors inhibition, at low concentrations stimulation)
Source tissue: seminal vesicle

Narayanan, R.; Harrington, M.G. Hydroperoxyeicosatetraenoic acid: an activator of prostaglandin synthase activity (1980), Biochem. Soc. Trans., 8, 449-450.
Organisms: Ovis aries
Activators (+): hydroperoxyeicosatetraenoic acid
Source tissue: seminal vesicle

Denning-Kendall, P.A.; Saeed, S.A. Effect of cofactor, enzyme and substrate concentration on inhibition of prostaglandin synthase of bull seminal vesicles by human serum, haptoglobin and albumin (1981), Biochem. Soc. Trans., 9, 379-380.
Organisms: Bos taurus
Substrates and products: arachidonate + electron donor + O2 -> prostaglandin H2 + oxidized electron donor + H2O
Inhibitors (-): albumin; Haptoglobin; Human serum; effect of cofactor, enzyme and substrate concentration on inhibition by human serum, haptoglobin and albumin
Source tissue: seminal vesicle

Ryan, J.; Davis, G. Inhibition of prostaglandin synthase by some low molecular mass fatty acids (1988), Biochem. Soc. Trans., 16, 398-399.
Organisms: Rattus norvegicus
Inhibitors (-): 2-hydroxybutyric acid (weak); acetoacetic acid (weak); Butyric acid; crotonic acid; fatty acid (of low molecular mass); propionic acid
Source tissue: spleen; stomach

Hemler, M.; Lands, W.E.M. Purification of the cyclooxygenase that forms prostaglandins. Demonstration of two forms of iron in the holoenzyme (1976), J. Biol. Chem., 251, 5575-5579.
Organisms: Ovis aries
Substrates and products: arachidonic acid + AH2 + 2 O2 -> 15-hydroperoxy-9alpha,11alpha-peroxidoprosta-5,13-dienoic acid + A + H2O
Cofactors: heme (enzyme contains a heme group)
Metals and ions: Iron (possibly contains heme and non-heme iron)
Activators (+): hemin (activates)
Source tissue: seminal vesicle
Subunits: x * 70000, SDS-PAGE in absence and presence of 2-mercaptoethanol
Molecular weight: 70000 Da (x * 70000, SDS-PAGE in absence and presence of 2-mercaptoethanol)
Thermal stability: 30 °C (pH 8.0, 5 min, stable)
Stability: diethyldithiocarbamate stabilizes; ethylene glycol stabilizes; flufenamate stabilizes; glycerol stabilizes

Miyamoto, T.; Ogino, N.; Yamamoto, S.; Hayaishi, O. Purification of prostaglandin endoperoxide synthetase from bovine vesicular gland microsomes (1976), J. Biol. Chem., 251, 2629-2636.
Organisms: Bos taurus
Substrates and products: 8,11,14-eicosatrienoic acid + O2 -> prostaglandin G1 + ? (bis-dioxygenase activity, cyclooxygenase activity, presence of hematin; product: 9alpha,11alpha-epidioxy-15(S)-hydroperoxy-13-trans-prostenoic acid); 8,11,14-eicosatrienoic acid + O2 -> prostaglandin H1 + ? (hydroperoxidase activity, presence of hematin and tryptophan)
Cofactors: heme (either free or protein-bound heme is required for cyclooxygenase- and hydroperoxidase activity)
Activators (+): benzoquinone (stimulates conversion of prostaglandin G1 to H1); epinephrine (stimulates conversion of prostaglandin G1 to H1); hydroquinone (stimulates conversion of prostaglandin G1 to H1); indole (stimulates conversion of prostaglandin G1 to H1); kynurenine (stimulates conversion of prostaglandin G1 to H1); Melatonin (stimulates); phenylalanine (stimulates conversion of prostaglandin G1 to H1); serotonin (stimulates conversion of prostaglandin G1 to H1); tryptophan (stimulates conversion of prostaglandin G1 to H1); tyrosine (stimulates conversion of prostaglandin G1 to H1)
Inhibitors (-): Acetylsalicylic acid (inhibition of prostaglandin G1 synthesis); indomethacin (inhibition of prostaglandin G1 synthesis)
Specific activity: 2.4 µmol/min/mg (prostaglandin H1 synthesis)
Localisation: microsome
Source tissue: seminal vesicle
Molecular weight: 300000-350000 Da (gel filtration)
pH optimum: 8 (synthesis of prostaglandin G1, conversion to prostaglandin H1)
pH stability: 6-8 (24°C, 5 min, stable)
Thermal stability: 50 °C (pH 8.0, 5 min, complete loss of activity)

Marnett, L.J.; Dix, T.A.; Sachs, R.J.; Siedlik, P.H. Oxidations by fatty acid hydroperoxides and prostaglandin synthase (1983), Adv. Prostaglandin Thromboxane Leukot. Res., 11, 79-86.
Organisms: Ovis aries
Reaction and mechanism: arachidonate + reduced acceptor + 2 O2 = prostaglandin H2 + acceptor + H2O (mechanism, enzyme acts both as dioxygenase and as peroxidase)
Substrates and products: electron donors used by hydroperoxidase: phenylbutazone, sulindac; xenobiotics such as benzo(a)pyrene cannot act as electron donor, but undergo cooxydation during hydroperoxidase reaction

Zenser, T.V.; Mattammal, M.B.; Armbrecht, H.J.; Davis, B.B. Benzidine binding to nucleic acids mediated by the peroxidative activity of prostaglandin endoperoxide synthetase (1980), Cancer Res., 40, 2839-2845.
Organisms: Oryctolagus cuniculus
Substrates and products: electron donors used by hydroperoxidase: phenylbutazone, sulindac

Egan, R.W.; Gale, P.O.H.; Baptista, E.M.; Kennicott, K.L.; VandenHeuvel, W.J.A.; Walker, R.W.; Fagerness, P.W.; Kuehl, F.A. Oxidation reactions by prostaglandin cyclooxygenase-hydroperoxidase (1981), J. Biol. Chem., 256, 7352-7361.
Organisms: Ovis aries
Substrates and products: electron donors used by hydroperoxidase: phenylbutazone, sulindac

Van der Ouderaa, F.J.; Buytenhek, M.; Nugteren, D.H.; Van Dorp, D.A. Acetylation of prostaglandin endoperoxide synthetase with acetylsalicylic acid (1980), Eur. J. Biochem., 109, 1-8.
Organisms: Ovis aries
Inhibitors (-): Non-steroidal anti-inflammatory agents (inhibition of cyclooxygenase activity)
Source tissue: seminal vesicle

Mizuno, K.; Yamamoto, S.; Lands, W.E.M. Effects of non-steroidal anti-inflammatory drugs on fatty acid cyclooxygenase and prostaglandin hydroperoxidase activities (1982), Prostaglandins, 23, 743-757.
Organisms: Bos taurus
Inhibitors (-): Non-steroidal anti-inflammatory agents inhibition of cyclooxygenase activity

DeWitt, D.L.; Rollins, T.E.; Day, J.S.; Gauger, J.A.; Smith, W.L. Orientation of the active site and antigenic determinants of prostaglandin endoperoxide synthase in the endoplasmic reticulum (1981), J. Biol. Chem., 256, 10375-10382.
Organisms: Ovis aries
Localisation: enzyme can be associated with endoplasmic reticulum, nuclear envelope and plasma membrane even within the same cell
Source tissue: enzyme can be associated with endoplasmic reticulum, nuclear envelope and plasma membrane even within the same cell; seminal vesicle

Smith, W.L. Prostaglandin biosynthesis and its compartmentation in vascular smooth muscle and endothelial cells (1986), Annu. Rev. Physiol., 48, 251-262.
Organisms: Bos taurus, Homo sapiens, Sus scrofa
Protein: overview [Bos taurus, Homo sapiens, Sus scrofa]
Localisation: enzyme can be associated with endoplasmic reticulum, nuclear envelope and plasma membrane even within the same cell [Homo sapiens, Sus scrofa, Bos taurus]
Source tissue: enzyme can be associated with endoplasmic reticulum, nuclear envelope and plasma membrane even within the same cell [Homo sapiens, Sus scrofa, Bos taurus]

Roth, G.J.; Siok, C.J.; Ozols, J. Structural characteristics of prostaglandin synthetase from sheep vesicular gland (1980), J. Biol. Chem., 255, 1301-1304.
Organisms: Ovis aries
Natural substrates and products: first step in prostaglandin synthesis
Inhibitors (-): Acetylsalicylic acid (inhibition of oxygenase activity by acetylating a serine residue of the enzyme)
Specific activity: 43 µmol/min/mg
Localisation: microsome
Source tissue: seminal vesicle
Subunits: x * 72000, SDS-PAGE, oxygenase and peroxidase activity are present in a single polypeptide chain, in nonionic detergent the enzyme is a dimer of 2 identical subunits
Molecular weight: 72000 Da (x * 72000, SDS-PAGE, oxygenase and peroxidase activity are present in a single polypeptide chain, in nonionic detergent the enzyme is a dimer of 2 identical subunits)

Marnett, L.J.; Chen, Y.N.P.; Maddipati, K.R.; Ple, P.; Labeque, R. Functional differentiation of cyclooxygenase and peroxidase activities of prostaglandin synthase by trypsin treatment. Possible location of a prosthetic heme binding site (1988), J. Biol. Chem., 263, 16532-16535.
Organisms: Ovis aries
Natural substrates and products: first step in prostaglandin synthesis
Substrates and products: functional differentiation of cyclooxygenase and peroxidase activities by trypsin treatment
Localisation: microsome
Source tissue: seminal vesicle

Marnett, L.J.; Siedlick, P.H.; Ochs, R.C.; Pagels, W.R.; Das, M.; Honn, K.V.; Warnock, R.H.; Tainer, B.E.; Eling, T.E. Mechanism of the stimulation of prostaglandin H synthase and prostacyclin synthase by the antithrombotic and antimetastatic agent, nafazatrom (1984), Mol. Pharmacol., 26, 328-335.
Organisms: Ovis aries
Localisation: microsome
Source tissue: seminal vesicle

Ohki, S.; Ogino, N.; Yamamoto, S.; Hayaishi, O.; Yamamoto, H.; Miyake, H.; Hayashi, M. Inhibition of prostaglandin endoperoxide synthetase by thiol analogues of prostaglandin (1977), Proc. Natl. Acad. Sci. USA, 74, 144-148.
Organisms: Bos taurus
Substrates and products: 8,11,14-eicosatrienoic acid + O2 -> prostaglandin G1 + ?; 8,11,14-eicosatrienoic acid + O2 -> prostaglandin H1 + ?
Inhibitors (-): 1-Mercapto-9,11,15-trihydroxyprosta-5,13-diene (inhibition of prostaglandin G1 synthesis); 1-Mercapto-9-oxo-11,15-dihydroxyprosta-5,13-dione (inhibition of prostaglandin G1 synthesis); 2,3-Dimercaptopropanol (inhibition of prostaglandin G1 synthesis); 9,11-Dihydroxy-15S-mercaptoprosta-5,13-dienoic acid (or 15R-isomer, inhibition of prostaglandin G1 synthesis); dihydrolipoic acid (inhibition of prostaglandin G1 synthesis); dithiothreitol (inhibition of prostaglandin G1 synthesis)
Source tissue: seminal vesicle

Wlodawer, P.; Samuelsson, B. On the organization and mechanism of prostaglandin synthetase (1973), J. Biol. Chem., 248, 5673-5678.
Organisms: Ovis aries
Reaction and mechanism: arachidonate + reduced acceptor + 2 O2 = prostaglandin H2 + acceptor + H2O (mechanism, enzyme acts both as dioxygenase and as peroxidase)
Substrates and products: arachidonate + electron donor + O2 -> prostaglandin H2 + oxidized electron donor + H2O; also catalyzed: transformation of arachidonic acid into prostaglandin E2, prostaglandin F2 alpha and 12-hydroxy-5,8,10-heptadecatrienoic acid
Localisation: microsome
Source tissue: seminal vesicle

Golly, I.; Hlavica, P. N-Oxidation of 4-chloroaniline by prostaglandin synthase (1985), Biochem. J., 260, 803-809.
Organisms: Ovis aries
Substrates and products: cooxidation of: 4-chloroaniline to yield N-(4-chlorophenyl)-hydroxylamine and 1-chloro-4-nitrosobenzene
Localisation: microsome
Source tissue: seminal vesicle

Tai, H.H.; Tai, C.L.; Hollander, C.S. Biosynthesis of prostaglandins in rabbit kidney medulla. Properties of prostaglandin synthase (1976), Biochem. J., 154, 257-264.
Organisms: Oryctolagus cuniculus
Substrates and products: arachidonic acid + reduced acceptor + O2 <=> prostaglandin H2 + acceptor + H2O; formation of prostaglandin E2, prostaglandin F2alpha and prostaglandin D2 from arachidonic acid
Activators (+): 5-hydroxytryptamine (stimulates); cysteine (stimulates); dopamine (3,4-dihydroxyphenylethylamine, stimulates); Melatonin; Oestrogens (weak stimulation); quinol (stimulates); reduced glutathione (stimulates); Thyroid hormones (weak stimulation)
Inhibitors (-): 1,10-phenanthroline (weak); 2,2'-bipyridyl (weak); 8-hydroxyquinoline; albumin (bovine serum albumin inhibits by binding of arachidonic acid); azide (weak); cyanide; diethyldithiocarbamate; EDTA (weak); EGTA (weak); indomethacin; Meclofenamic acid; p-Aminophenol
KM: 0.0083 mM for arachidonic acid
Localisation: microsome
Source tissue: kidney (medulla)
pH optimum: 7.5-8 (formation of prostaglandin F2alpha); 8-8.5 (formation of prostaglandin E2 and D2)
pH range: 6.5-9 (about 70% of maximum activity at pH 6.0 and 9.0 of prostaglandin E2 formation, about 50% of maximum activity at pH 6.0 and 9.0 of prostaglandin F2alpha formation); 7.2-9 (about 60% of maximum activity at pH 7.2 and 9.0 of prostaglandin D2 formation)

Friedman, Y.; Lang, M.; Burke, G. Further characterization of bovine thyroid prostaglandin synthase (1975), Biochim. Biophys. Acta, 397, 331-341.
Organisms: Bos taurus
Substrates and products: arachidonic acid + AH2 + 2 O2 -> prostaglandin E2 + A + H2O
Activators (+): thyrotropin (tissue-specific stimulation in thyroid)
Inhibitors (-): Eicosa-5,8,11,14-tetraynoic acid; indomethacin
KM: 0.16 mM for arachidonic acid
Localisation: cytoplasmic membrane (probably associated with); microsome
Source tissue: thyroid gland
pH optimum: 7-7.3 (formation of prostaglandin E2 from arachidonic acid)
Temperature optimum: 37 °C

Parkes, D.G.; Eling, T.E. Characterization of prostaglandin synthetase in guinea pig lung. Isolation of a new prostaglandin derivative from arachidonic acid (1974), Biochemistry, 13, 2598-2604.
Organisms: Cavia porcellus
Activators (+): epinephrine; hydroquinone; serotonin
Inhibitors (-): indomethacin
Ki: 0.005 mM for indomethacin
Localisation: microsome
Source tissue: lung

Pace-Asciak, C. Prostaglandin synthetase activity in the rat stomach fundus. Activation by L-norepinephrine and related compounds (1972), Biochim. Biophys. Acta, 280, 161-171.
Organisms: Rattus norvegicus
Substrates and products: arachidonate + electron donor + O2 -> prostaglandin H2 + oxidized electron donor + H2O
Activators (+): dopamine; epinephrine; stimulation of enzyme in crude extract by some amines; norepinephrine
Inhibitors (-): DL-Propanolol
Source tissue: stomach (fundus)

Miller, D.B.; Munster, D.; Wasvary, J.S.; Simke, J.P.; Peppard, J.V.; Bowen, B.R.; Marshall, P.J. The heterologous expression and characterization of human prostaglandin G/H synthase-2 (COX-2) (1994), Biochem. Biophys. Res. Commun., 201, 356-362.
Organisms: Homo sapiens
Inhibitors (-): 6-methylnaphthylacetic acid (recombinant protein, 50% inhibition at 0.08-0.1 mM); BW 755C (recombinant protein, 50% inhibition at 0.01-0.02 mM); diclofenac (recombinant protein, 50% inhibition at 0.04 mM); etodalac (recombinant protein, 50% inhibition at 0.06-0.07 mM); ETYA (recombinant protein, 50% inhibition at 0.015-0.025 mM); Ibuprofen (recombinant protein, 50% inhibition at 0.04 mM); naproxen (recombinant protein, 50% inhibition at 0.05-0.06 mM)
Source tissue: fibroblast

Liu, J.; Antaya, M.; Goff, A.K.; Boerboom, D.; Silversides, D.W.; Lussier, J.G.; Sirois, J. Molecular characterization of bovine prostaglandin G/H synthase-2 and regulation in uterine stromal cells (2001), Biol. Reprod., 64, 983-991.
Organisms: Bos taurus
Protein: PTGS2 (O62698)
Subunits: x * 72000, SDS-PAGE
Molecular weight: 72000 Da (x * 72000, SDS-PAGE)

Doualla-Bell, F.; Guay, J.M.; Bourgoin, S.; Fortier, M.A. Prostaglandin G/H synthase (PGHS)-2 expression in bovine myometrium: influence of steroid hormones and PGHS inhibitors (1998), Biol. Reprod., 59, 1433-1438.
Organisms: Bos taurus
Inhibitors (-): 6-[2,4-difluorophenoxy]-5-methyl-sulfonylamino-1-indanone (CGP28238, an isozyme-2 specific inhibitor, 65% inhibition at 100 nM); indomethacin (acts on isozyme 1 and 2, 85% inhibition at 100 nM)
Source tissue: myometrium

Kargman, S.; Wong, E.; Greig, G.M.; Falgueyret, J.P.; Cromlish, W.; Ethier, D.; Yergey, J.A.; Riendeau, D.; Evans, J.F.; Kennedy, B.; Tagari, P.; Francis, D.A.; O'Neill, G.P. Mechanism of selective inhibition of human prostaglandin G/H synthase-1 and -2 in intact cells (1996), Biochem. Pharmacol., 52, 1113-1125.
Organisms: Homo sapiens
Protein: recombinant enzyme, product of COX-2
Substrates and products: arachidonate + electron donor + O2 -> prostaglandin H2 + oxidized electron donor + H2O
Inhibitors (-): 5-bromo-2-[4-fluorophenyl]-3-[4-methylsulfonylphenyl]-thiophene (DuP-697, selective for isozyme 2); Ibuprofen (reversible); indomethacin (reversible and time-dependent inhibition); mechanism of selective inhibition; N-[2-cyclohexyloxy-4-nitrophenyl]methanesulfonamide (NS-398, selective for isozyme 2)
KM: 0.001 mM for arachidonic acid (isozyme 1 and 2)

Forghani, F.; Ouellet, M.; Keen, S.; Percival, M.D.; Tagari, P. Analysis of prostaglandin G/H synthase-2 inhibition using peroxidase-induced luminol luminescence (1998), Anal. Biochem., 264, 216-221.
Organisms: Homo sapiens
Protein: recombinant enzyme, product of COX-2
Substrates and products: arachidonate + electron donor + O2 -> prostaglandin H2 + oxidized electron donor + H2O
Inhibitors (-): 5-bromo-2-[4-fluorophenyl]-3-[4-methylsulfonylphenyl]-thiophene (50% inhibition at 8.7 nM); diclofenac (50% inhibition at 9.4 nM); flosulide (selective for isozyme 2, 50% inhibition at 130 nM); Flufenamic acid (50% inhibition at 0.02 mM); Ibuprofen (50% inhibition at 0.253 mM); indomethacin (50% inhibition at 100 nM); N-[2-cyclohexyloxy-4-nitrophenyl]methanesulfonamide (50% inhibition at 81 nM)
KM: 0.006 mM for arachidonic acid
Application: medicine (use of peroxidase activity for luminol assay of inflammation)

Mancini, J.A.; Vickers, P.J.; O'Neill, G.P.; Boily, C.; Falgueyret, J.P.; Riendeau, D. Altered sensitivity of aspirin-acetylated prostaglandin G/H synthase-2 to inhibition by nonsteroidal anti-inflammatory drugs (1997), Mol. Pharmacol., 51, 52-60.
Organisms: Homo sapiens
Protein: recombinant enzyme, product of COX-2
Substrates and products: arachidonic acid + AH2 + 2 O2 -> 15(R)-hydroxy-eicosatetraenoic acid + A + H2O (product: product of aspirin acetylated enzyme or S516M mutant)
Variants: S516M (mutation mimics acetylation of Ser516, mutant still sensitive to most inhibitors, not: diclofenac, meclofenamic acid)
Application: medicine (study of aspirin acetylated enzyme in order to inhibit prostaglandin synthesis)

George, H.J.; Van Dyk, D.E.; Straney, R.A.; Trzaskos, J.M.; Copeland, R.A. Expression purification and characterization of recombinant human inducible prostaglandin G/H synthase from baculovirus-infected insect cells (1996), Protein Expr. Purif., 7, 19-26.
Organisms: Homo sapiens
Protein: recombinant enzyme, product of COX-2
KM: 0.015 mM for arachidonic acid
Subunits: x * 68000, SDS-PAGE
Molecular weight: 68000 Da (x * 68000, SDS-PAGE)
Purification: recombinant enzyme, apoenzyme

Smith, C.J.; Marnett, L.J. Effects of cysteine-to-serine mutations on structural and functional properties of prostaglandin endoperoxide synthase (1996), Arch. Biochem. Biophys., 335, 342-350.
Organisms: Ovis aries
Protein: recombinant enzyme
Variants: Cys313Ser (cyclooxygenase and peroxidase activity reduced by 80-90%, no significant effect on inhibition, dimer formation, glycosylation); Cys540Ser (cyclooxygenase and peroxidase activity reduced by 80-90%, no significant effect on inhibition, dimer formation, glycosylation)

Ishii, R.; Horie, M.; Saito, K.; Arisawa, M.; Kitanaka, S. Prostaglandin E(2) production and induction of prostaglandin endoperoxide synthase-2 is inhibited in a murine macrophage-like cell line, RAW 264.7, by Mallotus japonicus phloroglucinol derivatives (2002), Biochim. Biophys. Acta, 1571, 115-123.
Organisms: Mus musculus
Application: medicine inhibition of prostaglandin synthesis by suppression of enzyme expression using isomallotochromanol

Barnett, J.; Chow, J.; Ives, D.; Chiou, M.; Mackenzie, R.; Osen, E.; Nguyen, B.; Tsing, S.; Bach, C.; Freire, J.; et al. Purification, characterization and selective inhibition of human prostaglandin G/H synthase 1 and 2 expressed in the baculovirus system (1994), Biochim. Biophys. Acta, 1209, 130-139.
Organisms: Homo sapiens
Inhibitors (-): anirolac isozyme 1, 50% inhibition at 0.0007 mM, isozyme 2, 50% inhibition at 0.009 mM; diclofenac isozyme 1, 50% inhibition at 0.0009 mM, isozyme 2, 50% inhibition at 0.0015 mM; fenclofenac isozyme 1, 50% inhibition at 0.007 mM, isozyme 2, 50% inhibition at 0.004 mM; flurbiprofen isozyme 1, 50% inhibition at 40 nM, isozyme 2, 50% inhibition at 500 nM; Ibuprofen isozyme 1, 50% inhibition at 0.0026 mM, isozyme 2, 50% inhibition at 0.0015 mM; indomethacin isozyme 1, 50% inhibition at 0.0017 mM, isozyme 2, 50% inhibition at 0.025 mM; Ketoprofen isozyme 1, 50% inhibition at 0.0005 mM, isozyme 2, 50% inhibition at 0.0025 mM; Mefenamic acid isozyme 1, 50% inhibition at 0.01 mM, isozyme 2, 50% inhibition at 0.0003 mM; N-[2-cyclohexyloxy-4-nitrophenyl]methanesulfonamide isozyme 1, 50% inhibition at 0.075 mM, isozyme 2, 50% inhibition at 0.002 mM; naproxen isozyme 1, 50% inhibition at 0.0006 mM, isozyme 2, 50% inhibition at 0.002 mM; niflumic acid isozyme 1, 50% inhibition at 0.016 mM, isozyme 2, 50% inhibition at 0.0001 mM; nimesulide isozyme 1, 50% inhibition at 0.07 mM, isozyme 2, 50% inhibition at 0.0013 mM; suprofen isozyme 1, 50% inhibition at 0.0005 mM, isozyme 2, 50% inhibition at 0.002mM
Post-translational modification: glycoprotein both isozyme 1 and 2
Subunits: x * 75000, SDS-PAGE, isozyme 1 and 2
Molecular weight: 75000 x * 75000, SDS-PAGE, isozyme 1 and 2
KM (mM): 0.0045 arachidonic acid isozyme 1; 0.005 arachidonic acid isozyme 2
Organism: recombinant isozymes 1 and 2

Kargman, S.; Charleson, S.; Cartwright, M.; Frank, J.; Riendeau, D.; Mancini, J.; Evans, J.; O'Neill, G. Characterization of Prostaglandin G/H Synthase 1 and 2 in rat, dog, monkey, and human gastrointestinal tracts (1996), Gastroenterology, 111, 445-454.
Organisms: Canis lupus familiaris, Homo sapiens, Rattus norvegicus, Macaca mulatta, Saimiri sciureus
Protein: rhesus monkey [Macaca mulatta]; squirrel monkey [Saimiri sciureus]
Inhibitors (-): indomethacin (inhibition in gastrointestinal tissues) [Canis lupus familiaris, Homo sapiens, Macaca mulatta, Rattus norvegicus, Saimiri sciureus]; N-[2-cyclohexyloxy-4-nitrophenyl]methanesulfonamide (little inhibition in gastrointestinal tissues) [Canis lupus familiaris, Homo sapiens, Macaca mulatta, Rattus norvegicus, Saimiri sciureus]
Source tissue: distribution of isozymes 1,2 in gastrointestinal tissues [Homo sapiens, Rattus norvegicus, Canis lupus familiaris, Macaca mulatta, Saimiri sciureus]

Boutemmine, D.; Bouchard, N.; Boerboom, D.; Jones, H.E.; Goff, A.K.; Dore, M.; Sirois, J. Molecular characterization of canine prostaglandin G/H synthase-2 and regulation in prostatic adenocarcinoma cells in vitro (2002), Endocrinology, 143, 1134-1143.
Organisms: Canis lupus familiaris
Protein: prostatic epithelial cell line
Source tissue: prostate gland
Cloning: codes for protein of 604 amino acids, 89% identity to human protein

Patrignani, P.; Panara, M.R.; Sciulli, M.G.; Santini, G.; Renda, G.; Patrono, C. Differential inhibition of human prostaglandin endoperoxide synthase-1 and -2 by nonsteroidal anti-inflammatory drugs (1997), J. Physiol. Pharmacol., 48, 623-631.
Organisms: Homo sapiens
Inhibitors (-): diclofenac (isozyme 1, 50% inhibition at 0.0003 mM, isozyme 2, 50% inhibition at 18 nM); flurbiprofen (isozyme 1, 50% inhibition at 0.0009 mM, isozyme 2, 50% inhibition at 0.0009 mM); Ibuprofen (isozyme 1, 50% inhibition at 0.009 mM, isozyme 2, 50% inhibition at 0.018 mM); indomethacin (isozyme 1 50% inhibition at 0.0005 mM, isozyme 2, 50% inhibition at 0.0003 mM); Ketoprofen (isozyme 1, 50% inhibition at 0.011 mM, isozyme 2, 50% inhibition at 0.018 mM); L-745 (isozyme 1, 50% inhibition at 0.369 mM, isozyme 2, 50% inhibition at 0.002 mM); meloxicam (isozyme 1, 50% inhibition at 0.005 mM, isozyme 2, 50% inhibition at 0.0004 mM); N-[2-cyclohexyloxy-4-nitrophenyl]methanesulfonamide (isozyme 1, 50% inhibition at 0.017 mM, isozyme 2, 50% inhibition at 0.0001 mM); nimesulide (isozyme 1, 50% inhibition at 0.009 mM, isozyme 2, 50% inhibition at 0.0005 mM); piroxicam (isozyme 1, 50% inhibition at 0.009-0.024 mM, isozyme 2, 50% inhibition at 0.070-0.240 mM); SC58125 (isozyme 1, 50% inhibition at 0.039 mM, isozyme 2, 50% inhibition at 0.0003 mM)
Source tissue: monocyte (isozyme 2); platelet (isozyme 1)

Chulada, P.C.; Loftin, C.D.; Winn, V.D.; Young, D.A.; Tiano, H.F.; Eling, T.E.; Langenbach, R. Relative activities of retrovirally expressed murine prostaglandin synthase-1 and -2 depend on source of arachidonic acid (1996), Arch. Biochem. Biophys., 330, 301-313.
Organisms: Mus musculus
Protein: recombinant enzyme
Substrates and products: arachidonate + electron donor + O2 -> prostaglandin H2 + oxidized electron donor + H2O; relative activities of isozymes 1,2 depend on source of arachidonic acid - exogenous versus endogenous

Mancini, J.A.; Riendeau, D.; Falgueyret, J.P.; Vickers, P.J.; O'Neill, G.P. Arginine 120 of prostaglandin G/H synthase-1 is required for the inhibition by nonsteroidal anti-inflammatory drugs containing a carboxylic acid moiety (1995), J. Biol. Chem., 270, 29372-29377.
Organisms: Ovis aries
Variants: Arg120Glu Arg120 important for interaction with substrate and with inhibitors containing a free carboxylic acid moiety

Meade, E.A.; Smith, W.L.; DeWitt, D.L. Differential inhibition of prostaglandin endoperoxide synthase (cyclooxygenase) isozymes by aspirin and other non-steroidal anti-inflammatory drugs (1993), J. Biol. Chem., 268, 6610-6614.
Organisms: Mus musculus
Protein: recombinant enzyme
Substrates and products: arachidonic acid + AH2 + 2 O2 -> 15(R)-hydroxy-eicosatetraenoic acid + A + H2O (product: product of aspirin treated enzyme)
Inhibitors (-): 6-methoxy-2-naphthyl acetic acid (active metabolite of nabumetone, isozyme 1, 50% inhibition at 0.2-0.8 mM, isozyme 2, 50% inhibition at 0.015-0.55 mM); Acetylsalicylic acid (isozyme 1, complete inhibition, isozyme 2, change in reaction, main product from arachidonate is 15-hydroxyeicosatetraenoic acid); docosahexaenoic acid (isozyme 1, 50% inhibition at 0.011 mM, isozyme 2, 50% inhibition at 0.015 mM); flurbiprofen (isozyme 1, 50% inhibition at 0.0005 mM, isozyme 2, 50% inhibition at 0.003 mM); Ibuprofen (isozyme 1, 50% inhibition at 0.09 mM, isozyme 2, 50% inhibition at 0.008 mM); indomethacin (isozyme 1, 50% inhibition at 0.005 mM, isozyme 2, 50% inhibition at 0.130-0.160 mM); Meclofenamic acid (isozyme 1, 50% inhibition at 0.002 mM, isozyme 2, 50% inhibition at 0.015 mM); piroxicam (isozyme 1, 50% inhibition at 0.075 mM, isozyme 2, 50% inhibition at 0.002 mM); sulindac sulfide (isozyme 1, 50% inhibition at 0.0004 mM, isozyme 2, 50% inhibition at 0.012 mM)

O'Neill, G.P.; Mancini, J.A.; Kargman, S.; Yergey, J.; Kwan, M.Y.; Falgueyret, J.P.; Abramovitz, M.; Kennedy, B.P.; Ouellet, M.; Cromlish, W. Overexpression of human prostaglandin G/H synthase-1 and -2 by recombinant vaccinia virus: inhibition by nonsteroidal anti-inflammatory drugs and biosynthesis of 15-hydroxyeicosatetraenoic acid (1994), Mol. Pharmacol., 45, 245-254.
Organisms: Homo sapiens
Protein: recombinant isozymes 1 and 2
Substrates and products: major products of arachidonic acids are prostaglandins D2 and E2, minor products prostaglandin F2alpha and 6-keto-prostaglandin F1alpha
Post-translational modification: glycoprotein (both isozyme 1 and 2)

Roberts, S.B.; Langenau, D.M.; Goetz, F.W. Cloning and characterization of prostaglandin endoperoxide synthase-1 and -2 from the brook trout ovary (2000), Mol. Cell. Endocrinol., 160, 89-97.
Organisms: Salvelinus fontinalis
Protein: brook trout, isozymes 1 and 2
Source tissue: distribution in different organs; ovary
Cloning: isozymes 1 and 2

Rogge, C.E.; Liu, W.; Wu, G.; Wang, L.H.; Kulmacz, R.J.; Tsai, A.L. Identification of Tyr504 as an alternative tyrosyl radical site in human prostaglandin H synthase-2 (2004), Biochemistry, 43, 1560-1568.
Organisms: Homo sapiens
Substrates and products: arachidonate + electron donor + O2 -> prostaglandin H2 + oxidized electron donor + H2O (cyclooxygenase activity); guaiacol + trans-5-phenyl-4-pentenyl-1-hydroperoxide -> ?; H2O2 + N,N,N',N'-tetramethyl-p-phenylenediamine -> ? (peroxidase activity)
KM: 0.0021 mM for arachidonate (native enzyme); 0.0032 mM for arachidonate (mutant enzyme Y148F); 0.0036 mM for arachidonate (mutant enzyme Y404F); 0.0038 mM for arachidonate (mutant enzyme Y348F); 0.0042 mM for arachidonate (mutant enzyme Y504F); 0.0043 mM for arachidonate (mutant enzyme Y148F/Y348F/Y404F/Y504F); 0.02 mM for trans-5-phenyl-4-pentenyl-1-hydroperoxide (mutant enzyme Y148F); 0.061 mM for trans-5-phenyl-4-pentenyl-1-hydroperoxide (mutant enzyme Y404F); 0.072 mM for trans-5-phenyl-4-pentenyl-1-hydroperoxide (mutant enzyme Y348F); 0.103 mM for trans-5-phenyl-4-pentenyl-1-hydroperoxide (mutant enzyme Y148F/Y348F/Y385F/Y404F/Y504F); 0.138 mM for trans-5-phenyl-4-pentenyl-1-hydroperoxide (native enzyme); 0.339 mM for trans-5-phenyl-4-pentenyl-1-hydroperoxide (mutant enzyme Y385F); 0.37 mM for trans-5-phenyl-4-pentenyl-1-hydroperoxide (mutant enzyme Y148F/Y348F/Y404F/Y504F); 0.437 mM for trans-5-phenyl-4-pentenyl-1-hydroperoxide (mutant enzyme Y504F)
Variants: Y148F (mutant enzyme has cyclooxygenase activity comparable to that of the native enzyme); Y148F/Y348F/Y385F/Y404F/Y504F (no cyclooxygenase activity detected); Y148F/Y348F/Y404F/Y504F (mutant enzyme has specific cyclooxygenase activity approximately half that of native enzyme. Modest increase in cyclooxygenase self-inactivation rate, 2.3fold); Y348F (mutant enzyme has specific cyclooxygenase activity approximately half that of native enzyme); Y385F (no cyclooxygenase activity detected); Y404F (mutant enzyme has cyclooxygenase activity comparable to that of the native enzyme. Modest increase in cyclooxygenase self-inactivation rate, 2.3fold); Y504F (mutant enzyme has cyclooxygenase activity comparable to that of the native enzyme)
Cloning: all mutants are overexpressed in the baculovirus system as detergent-soluble full-length proteins
Names used: PGHS; prostaglandin H synthase